Organism: Streptococcus pyogenes serotype M18 (strain MGAS8232)

Sub-pathway: L-asparagine from L-aspartate (ammonia route)
Step 1 of 1: Aspartate--ammonia ligase, gene asnA (spyM18_1556), UniProt P63626, EC 6.3.1.1
  L-aspartate + NH4(+) + ATP = L-asparagine + AMP + diphosphate + H(+) [RHEA:11372]
  Location: Cytoplasm
  Evidence for the pathway: by sequence model

Pathway: L-asparagine biosynthesis (amino-acid biosynthesis) in Streptococcus pyogenes serotype M18 (strain MGAS8232).
